Glutathione
Signalling relations curated in SPIKE. Organism: Homo sapiens.

- Upstream: APEX1 activates (+) the regulation of NFkB by Glutathione by mrna stability, acting on Glutathione [Ando 2008, PMID 18586825]
- Downstream: Glutathione inhibits (-) PTPN1 by dephosphorylation [Barrett 1999, PMID 10350489]
- Downstream: Glutathione inhibits (-) GAPDH by s-glutathionylation [Rodr?guez-Pascual 2008, PMID 18809573]
- Downstream: Glutathione activates (+) MAP3K1 by s-glutathionylation [Dalle-Donne 2009, PMID 19135374]
- Downstream: Glutathione inhibits (-) IRF3 by s-glutathionylation [Prinarakis 2008, PMID 18309294]
- Downstream: Glutathione activates (+) NFkB, acting on RELB [Ando 2008, PMID 18586825]